GW 1929
Rattus norvegicus, Comparative Toxicogenomics Database, MeSH C120099

GW 1929 results in increased expression of mRNA:
- Efna1 (PMID 27435855)
- Pparg (PMID 19420904)

GW 1929 results in decreased expression of mRNA:
- Grk2 (PMID 19420904)

GW 1929 affects the localization of protein:
- Nr4a2 (PMID 27435855)

Interactions in context:
- Mercaptopurine promotes the reaction [GW 1929 results in increased expression of EFNA1 mRNA] (PMID 27435855)
- [GW 1929 co-treated with Mercaptopurine] results in increased expression of NR4A2 mRNA (PMID 27435855)
- [GW 1929 co-treated with Mercaptopurine] results in increased expression of NR4A2 protein (PMID 27435855)
- [GW 1929 co-treated with Mercaptopurine] inhibits the reaction [1-Methyl-4-phenylpyridinium results in decreased expression of TH protein] (PMID 27435855)
- GW 1929 inhibits the reaction [1-Methyl-4-phenylpyridinium results in decreased expression of TH protein] (PMID 27435855)

Effects on cell and tissue processes:
- [Mercaptopurine co-treated with GW 1929] inhibits the reaction [1-Methyl-4-phenylpyridinium results in increased apoptotic process], in PC12 Cells (PMID 27435855)
- GW 1929 inhibits the reaction [1-Methyl-4-phenylpyridinium results in decreased cell population proliferation], in PC12 Cells (PMID 27435855)
- [Mercaptopurine co-treated with GW 1929] inhibits the reaction [1-Methyl-4-phenylpyridinium results in decreased cell population proliferation], in PC12 Cells (PMID 27435855)
- [GW 1929 co-treated with Mercaptopurine] inhibits the reaction [1-Methyl-4-phenylpyridinium affects negative regulation of mitotic cell cycle], in PC12 Cells (PMID 27435855)
- GW 1929 inhibits the reaction [1-Methyl-4-phenylpyridinium affects negative regulation of mitotic cell cycle], in PC12 Cells (PMID 27435855)
- GW 1929 inhibits the reaction [1-Methyl-4-phenylpyridinium results in increased reactive oxygen species biosynthetic process], in PC12 Cells (PMID 27435855)
- [Mercaptopurine co-treated with GW 1929] inhibits the reaction [1-Methyl-4-phenylpyridinium results in increased reactive oxygen species biosynthetic process], in PC12 Cells (PMID 27435855)
